Pathway figure: Asian Citrus Psyllid Expression Profiles Suggest Candidatus Liberibacter Asiaticus-Mediated Alteration of Adult Nutrition and Metabolism, and of Nymphal Development and Immunity
Paper: Asian Citrus Psyllid Expression Profiles Suggest Candidatus Liberibacter Asiaticus-Mediated Alteration of Adult Nutrition and Metabolism, and of Nymphal Development and Immunity. Meenal Vyas, et al. PLoS One. 2015;10(6):e0130328. PMC4474670, F3
Candidate Homo sapiens genes, from OCR of the figure and alias matching: ARF6, EGF, EHD2, EPS15, SMAD7, RHOA, LDLR, CDC42, VPS45, EHD3, EHD4, CHMP7, STAM, VPS28, VPS36, CHMP3, CHMP6, VPS25

Caption: Of the assigned contigs (shaded in green), 22 were differentially expressed either in the nymphs or adults.
